MNXR109339: R05128

Reaction: CO2 (MNXM13) + (S)-anabasine (MNXM7067) = 1-piperideine (MNXM1438) + nicotinate (MNXM274)
Mass and charge balanced.
Compounds:
- CO2 (MNXM13; chebi:16526), CO2, charge 0, SMILES O=C=O
- (S)-anabasine (MNXM7067; chebi:74), C10H14N2, charge 0, SMILES C1=CN=CC([C@@H]2CCCCN2)=C1
- 1-piperideine (MNXM1438; chebi:144897), C5H10N, charge 1, SMILES C1=[NH+]CCCC1
- nicotinate (MNXM274; chebi:32544), C6H4NO2, charge -1, SMILES O=C([O-])C1=CN=CC=C1

The same reaction in each source database:
- KEGG R05128: Anabasine + CO2 <=> Piperideine + Nicotinate
- ModelSEED rxn03477 (R05128): CO2 + Anabasine = H+ + Niacin + Piperideine
- ModelSEED rxn15519 (R05128): CO2 + (-)-Anabasine = H+ + Niacin + Piperideine
